Coenzyme A biosynthesis in Fervidobacterium nodosum (strain ATCC 35602 / DSM 5306 / Rt17-B1)

Class: Cofactor biosynthesis

Sub-pathway: CoA from (R)-pantothenate
Step 1 of 5: Type III pantothenate kinase, gene coaX (Fnod_1166), UniProt A7HM80, EC 2.7.1.33
  (R)-pantothenate + ATP = (R)-4'-phosphopantothenate + ADP + H(+) [RHEA:16373]
  Cofactors: NH4(+), K(+)
  Location: Cytoplasm
  Evidence for the pathway: by sequence model
